EC 2.5.1.140: N-(2-amino-2-carboxyethyl)-L-glutamate synthase (BRENDA)
Synonyms: ACEGA synthase, SbnA
BRENDA pathways: dapdiamides biosynthesis
MetaCyc pathways: dapdiamides biosynthesis; staphyloferrin B biosynthesis; sulfazecin biosynthesis; zwittermicin A biosynthesis

Protein in Staphylococcus aureus: sbnA (A6QDA0) [Kobylarz 2016, Kobylarz 2014]; sbnA (Q2G1N3) [Beasley 2011]
Natural substrates and products in Staphylococcus aureus: O-phospho-L-serine + L-glutamate -> N-[(2S)-2-amino-2-carboxyethyl]-L-glutamate + phosphate [Beasley 2011]
Substrates and products in Staphylococcus aureus: O-phospho-L-serine + L-glutamate -> N-[(2S)-2-amino-2-carboxyethyl]-L-glutamate + phosphate [Kobylarz 2016]
Cofactors in Staphylococcus aureus: pyridoxal 5'-phosphate [Kobylarz 2016, Kobylarz 2014]
Inhibitors (-) in Staphylococcus aureus: L-cysteine (competitive, forms a nonproductive external aldimine with the pyridoxal 5'-phosphate cofactor) [Kobylarz 2016]
KM in Staphylococcus aureus: 0.072 mM for O-phospho-L-serine (wild-type, pH 8.0, 22°C) [Kobylarz 2016]; 0.22 mM for O-phospho-L-serine (mutant S185G, pH 8.0, 22°C) [Kobylarz 2016]; 3.2 mM for L-glutamate (wild-type, pH 8.0, 22°C) [Kobylarz 2016]; 7.1 mM for L-glutamate (mutant S185G, pH 8.0, 22°C) [Kobylarz 2016]
kcat in Staphylococcus aureus: 1.6 s-1 for O-phospho-L-serine (mutant S185G, pH 8.0, 22°C) [Kobylarz 2016]; 2 s-1 for L-glutamate (mutant S185G, pH 8.0, 22°C) [Kobylarz 2016]; 2.3 s-1 for O-phospho-L-serine (wild-type, pH 8.0, 22°C) [Kobylarz 2016]; 3.6 s-1 for L-glutamate (wild-type, pH 8.0, 22°C) [Kobylarz 2016]
kcat/KM in Staphylococcus aureus: 0.29 mM-1 s-1 for L-glutamate (mutant S185G, pH 8.0, 22°C) [Kobylarz 2016]; 1.1 mM-1 s-1 for L-glutamate (wild-type, pH 8.0, 22°C) [Kobylarz 2016]; 7.3 mM-1 s-1 for O-phospho-L-serine (mutant S185G, pH 8.0, 22°C) [Kobylarz 2016]; 32 mM-1 s-1 for O-phospho-L-serine (wild-type, pH 8.0, 22°C) [Kobylarz 2016]
Function in Staphylococcus aureus: physiological function (SbnA and SbnB are essential for the synthesis of staphyloferrin B. Supplementation of the growth medium with L-2,3-diaminopropionic acid can bypass the block in staphyloferrin B synthesis displayed by the mutants) [Beasley 2011]; physiological function (during staphyloferrin B biosynthesis, SbnA uses pyridoxal 5'-phosphate and substrates O-phospho-L-serine and L-glutamate to produce a metabolite N-(1-amino-1-carboxyl-2-ethyl)-glutamic acid (ACEGA). SbnB uses NAD+ to oxidatively hydrolyze ACEGA to yield alphaoglutarate and L-2,3-diamnopropionic acid. SbnA and SbnB contribute to the iron sparing response of Staphylococcus aureus that enables staphyloferrin B biosynthesis in the absence of an active tricarboxylic acid cycle) [Kobylarz 2014]
Variants in Staphylococcus aureus: R132A (no detectable activity) [Kobylarz 2016]; S185G (about 25% of wild-type activity) [Kobylarz 2016]; Y152F/S185G (completely inactive) [Kobylarz 2016]
pH optimum in Staphylococcus aureus: 8 (assay at) [Kobylarz 2016]
Crystal structure in Staphylococcus aureus: in presence of O-phospho-L-serine. Formation of the pyridoxal phosphate-alpha-aminoacrylate intermediate induces closure of the active site pocket by narrowing the channel leading to the active site and forming a second substrate binding pocket that likely binds L-glutamate. Active site residues Arg132, Tyr152, Ser185 are essential for O-phospho-L-serine recognition and turnover. Mutations Y152F/S185G induce a closed form of the enzyme in the absence of the alpha-aminoacrylate intermediate [Kobylarz 2016]
Names used in Staphylococcus aureus: SbnA [Kobylarz 2016, Beasley 2011]

Protein in Staphylococcus aureus Newman: sbnA (A6QDA0) [Kobylarz 2016, Kobylarz 2014]
Substrates and products in Staphylococcus aureus Newman: O-phospho-L-serine + L-glutamate -> N-[(2S)-2-amino-2-carboxyethyl]-L-glutamate + phosphate [Kobylarz 2016]

Protein in Staphylococcus aureus NCTC 8325: sbnA (Q2G1N3) [Beasley 2011]
Natural substrates and products in Staphylococcus aureus NCTC 8325: O-phospho-L-serine + L-glutamate -> N-[(2S)-2-amino-2-carboxyethyl]-L-glutamate + phosphate [Beasley 2011]

References:
[Kobylarz 2016] Kobylarz, M.J.; Grigg, J.C.; Liu, Y.; Lee, M.S.; Heinrichs, D.E.; Murphy, M.E. Deciphering the substrate specificity of SbnA, the enzyme catalyzing the first step in staphyloferrin B biosynthesis (2016), Biochemistry, 55, 927-939.
[Beasley 2011] Beasley, F.C.; Cheung, J.; Heinrichs, D.E. Mutation of L-2,3-diaminopropionic acid synthase genes blocks staphyloferrin B synthesis in Staphylococcus aureus (2011), BMC Microbiol., 11, 199.
[Kobylarz 2014] Kobylarz, M.J.; Grigg, J.C.; Takayama, S.J.; Rai, D.K.; Heinrichs, D.E.; Murphy, M.E. Synthesis of L-2,3-diaminopropionic acid, a siderophore and antibiotic precursor (2014), Chem. Biol., 21, 379-388.